Relations of Homo sapiens COX6A2 in Recon X, through Pathway Commons
The pairs below are inferred automatically from reactions and complexes. Any citations are for those, not for the pair itself.

COX6A2 catalyses a step that follows the step catalysed by ALDH1B1 [PMID 10453733, 10869362, 11047755, 12241082]; ALDH2 [PMID 10453733, 10869362, 11047755, 12241082]; ALDH3A2 [PMID 10453733, 10869362, 11047755, 12241082]; ALDH7A1 [PMID 10453733, 10869362, 11047755, 12241082]; ALDH9A1 [PMID 10453733, 10869362, 11047755, 12241082]; CYB5D1 [PMID 10869362, 12241082, 18831974]; SUOX [PMID 10869362, 12241082, 14729666]; VNN1 [PMID 10453733, 10869362, 11047755, 12241082]; VNN2 [PMID 10453733, 10869362, 11047755, 12241082]; VNN3P [PMID 10453733, 10869362, 11047755, 12241082].
COX6A2 catalyses a step that precedes the step catalysed by ALDH1B1 [PMID 10453733, 10869362, 11047755, 12241082]; ALDH2 [PMID 10453733, 10869362, 11047755, 12241082]; ALDH3A2 [PMID 10453733, 10869362, 11047755, 12241082]; ALDH7A1 [PMID 10453733, 10869362, 11047755, 12241082]; ALDH9A1 [PMID 10453733, 10869362, 11047755, 12241082]; CYB5D1 [PMID 10869362, 12241082, 18831974]; SOD2 [PMID 9376114, 10869362, 12241082, 12649272]; SUOX [PMID 10869362, 12241082, 14729666]; VNN1 [PMID 10453733, 10869362, 11047755, 12241082]; VNN2 [PMID 10453733, 10869362, 11047755, 12241082]; VNN3P [PMID 10453733, 10869362, 11047755, 12241082].
COX6A2 controls consumption of ferrocytochrome c [PMID 10869362, 12241082].
COX6A2 controls production of ferricytochrome c [PMID 10869362, 12241082]; superoxide [PMID 10869362, 12241082].
COX6A2 is in a complex with COX4I1; COX4I2; COX5A; COX5B; COX6A1; COX6B1; COX6B2; COX6C; COX7A1; COX7A2; COX7A2L; COX7B; COX7B2; COX7C; COX8A; COX8C.